Effect of 20-HETE on different segments of the nephron to enhance natriuresis
Conflicting roles of 20-HETE in hypertension and renal end organ damage. Chao Zhang, et al. Eur J Pharmacol. 2018 Aug 15;833:190-200. PMC6057804, F2

20-HETE is actively produced from PLA2-mediated formation of AA in proximal tubular cells and TALH cells by hormonal and stress stimulators downstream of PLC-mediated increases in intracellular Ca2+. 20-HETE may act intracellularly or via GPR75. In proximal tubular cells, 20-HETE promotes cellular proliferation by activation of PKC/MAPK mediated signaling pathway (1). 20-HETE also internalizes NHE3 via an undefined process (2) and inhibits activity of Na+-K+-ATPase by PKC-mediated phosphorylation (3), thereby diminishing sodium transport from the apical (luminal) to basolateral side of proximal tubule cells. In TALH cells, 20-HETE inhibits the apical NKCC2 cotransporter (2) and basolateral Na+-K+-ATPase (3) to prevent sodium reabsorption from the renal tubular lumen into the basolateral space. 20-HETE also inhibits the 70pS ROMK located on the apical side (1) and the 50pS ROMK located on the basolateral side (4), which normally contribute to NKCC2 cotransporter activity by allowing for K+ back-leak into tubular lumen and driving Cl− transcellular flux, respectively. All of the actions on proximal tubule cells and TALH cells by 20-HETE contribute to natriuresis and the prevention of water-sodium retention. NHE3, sodium-hydrogen antiporter 3; NKCC2, Na+-K+−2Cl− cotransporter; ROMK2, renal outer medullary potassium channel 2; PLA2, phospholipase A2; PLC, phospholipase C; PKC, protein kinase C; TALH, thick ascending loop of Henle. See text and Figure Legend 1 legend for additional details.

Text mining of the figure suggests these Mus musculus genes: Pt, Gpr75, Apk
